Target: AJUBA
Organism: Homo sapiens
Identifier: Q96IF1
Protein name: LIM domain-containing protein ajuba

Regulation collected from pathway and interaction resources:
- CDK1 (Cyclin-dependent kinase 1) acts on AJUBA [PhosphoSite, REACH, Sparser; PMID 27226586, 28126323]
- AURKA (Aurora kinase A) activates AJUBA [PhosphoPoint, SPIKE; PMID 15630414]
- PAK1 (Serine/threonine-protein kinase PAK 1) activates AJUBA [SIGNOR; PMID 22105346]
- Signalling regulators without a cited paper, each acts on AJUBA: ACVR1 [PhosphoPoint]
- AR (Androgen receptor) regulates transcription of AJUBA [HTRIdb; PMID 20610535]
- FOXP3 (Forkhead box protein P3) regulates transcription of AJUBA [HTRIdb; PMID 20554955]
- hsa-miR-1184 targets the mRNA of AJUBA [miRTarBase; PMID 32681581]
- hsa-miR-21 targets the mRNA of AJUBA [miRTarBase; PMID 36457985]
- Phosphorylation at Ser119 by CDK1 [PhosphoSite, REACH, Sparser; PMID 28126323]
- Phosphorylation at Ser175 by CDK1 [PhosphoSite, REACH, Sparser; PMID 28126323]
- Binding partners, no direction known: BCAR1 [Adhesome, HPRD, Wang; PMID 15728191]; GFI1B [HPRD, SPIKE; PMID 16713569]; GRB2 [Adhesome, HPRD, Wang; PMID 10330178]; LATS2 [DOMINO, HINT, HPRD, IntAct, Lit-BM-17, SPIKE; PMID 16413547, 33961781, 20303269]; SLC1A2 [HPRD, Lit-BM-17; PMID 11860269]; SQSTM1 [BioGRID, InnateDB, Lit-BM-17; PMID 34735553, 15870274]; TSG101 [HINT, HuRI, IntAct; PMID 37219487, 32296183]

Intercellular roles and location: intracellular, intracellular intercellular related, plasma membrane, tight junction